p-271 peptide
Mus musculus, Comparative Toxicogenomics Database, MeSH C557647

Effects on cell and tissue processes:
- p-271 peptide inhibits the reaction [Estradiol results in increased luteinizing hormone secretion], in Serum (PMID 29939337)
